Equation: an aldehyde + NAD(+) + H2O = a carboxylate + NADH + 2 H(+)
Left side:
- an aldehyde [aldehyde]: CHEBI:17478; formula CHOR, charge 0; SMILES *C=O
- NAD(+) [NAD(1−)]: CHEBI:57540; formula C21H26N7O14P2, charge -1; SMILES NC(=O)c1ccc[n+]([C@@H]2O[C@H](COP(=O)([O-])OP(=O)([O-])OC[C@H]3O[C@@H](n4cnc5c(N)ncnc54)[C@H](O)[C@@H]3O)[C@@H](O)[C@H]2O)c1
- H2O [water]: CHEBI:15377; formula H2O, charge 0; SMILES O
Right side:
- a carboxylate [carboxylic acid anion]: CHEBI:29067; formula CO2R, charge -1; SMILES [1*]C(=O)[O-]
- NADH [NADH(2−)]: CHEBI:57945; formula C21H27N7O14P2, charge -2; SMILES NC(=O)C1=CN([C@@H]2O[C@H](COP(=O)([O-])OP(=O)([O-])OC[C@H]3O[C@@H](n4cnc5c(N)ncnc54)[C@H](O)[C@@H]3O)[C@@H](O)[C@H]2O)C=CC1
- 2 x H(+) [hydron]: CHEBI:15378; formula H, charge 1; SMILES [H+]
Reaction SMILES (left to right): *C([H])=O.NC(=O)C1=CC=C[N+]([C@@H]2O[C@H](COP(=O)([O-])OP(=O)([O-])OC[C@H]3O[C@@H](N4C=NC5=C4N=CN=C5N)[C@H](O)[C@@H]3O)[C@@H](O)[C@H]2O)=C1.[H]O[H]>>[1*]C(=O)[O-].NC(=O)C1=CN([C@@H]2O[C@H](COP(=O)([O-])OP(=O)([O-])OC[C@H]3O[C@@H](N4C=NC5=C4N=CN=C5N)[C@H](O)[C@@H]3O)[C@@H](O)[C@H]2O)C=CC1.[H+].[H+]
Status: approved, chemically balanced.
Specific form of: an aldehyde + A + H2O = a carboxylate + AH2 + H(+) (RHEA:56856)
General form of 68 reaction(s):
- N-succinyl-L-glutamate 5-semialdehyde + NAD(+) + H2O = N-succinyl-L-glutamate + NADH + 2 H(+) (RHEA:10812)
- an aromatic aldehyde + NAD(+) + H2O = an aromatic carboxylate + NADH + 2 H(+) (RHEA:11804)
- (S)-2-amino-6-oxohexanoate + NAD(+) + H2O = L-2-aminoadipate + NADH + 2 H(+) (RHEA:12308)
- succinate semialdehyde + NAD(+) + H2O = succinate + NADH + 2 H(+) (RHEA:13217)
- (S)-lactaldehyde + NAD(+) + H2O = (S)-lactate + NADH + 2 H(+) (RHEA:14277)
- 4-guanidinobutanal + NAD(+) + H2O = 4-guanidinobutanoate + NADH + 2 H(+) (RHEA:14381)
- 2-aminomuconate 6-semialdehyde + NAD(+) + H2O = (2Z,4E)-2-aminomuconate + NADH + 2 H(+) (RHEA:14469)
- betaine aldehyde + NAD(+) + H2O = glycine betaine + NADH + 2 H(+) (RHEA:15305)
- 2-hydroxy-5-carboxymethylmuconate semialdehyde + NAD(+) + H2O = (2E,4Z)-5-hydroxypenta-2,4-diene-1,2,5-tricarboxylate + NADH + 2 H(+) (RHEA:15681)
- retinal + NAD(+) + H2O = retinoate + NADH + 2 H(+) (RHEA:16177)
- formaldehyde + NAD(+) + H2O = formate + NADH + 2 H(+) (RHEA:16425)
- fluoroacetaldehyde + NAD(+) + H2O = fluoroacetate + NADH + 2 H(+) (RHEA:16677)
- (4-hydroxyphenyl)acetaldehyde + NAD(+) + H2O = 4-hydroxyphenylacetate + NADH + 2 H(+) (RHEA:17273)
- 4-(trimethylamino)butanal + NAD(+) + H2O = 4-(trimethylamino)butanoate + NADH + 2 H(+) (RHEA:17985)
- 4-aminobutanal + NAD(+) + H2O = 4-aminobutanoate + NADH + 2 H(+) (RHEA:19105)
- (R)-4-dehydropantoate + NAD(+) + H2O = (R)-3,3-dimethylmalate + NADH + 2 H(+) (RHEA:19349)
- glycolaldehyde + NAD(+) + H2O = glycolate + NADH + 2 H(+) (RHEA:20001)
- 3-oxopropanoate + NAD(+) + H2O = malonate + NADH + 2 H(+) (RHEA:20045)
- 2-phenylacetaldehyde + NAD(+) + H2O = 2-phenylacetate + NADH + 2 H(+) (RHEA:21392)
- 2-oxoaldehyde + NAD(+) + H2O = a 2-oxocarboxylate + NADH + 2 H(+) (RHEA:22276)
- cis,trans-4-hydroxymuconate semialdehyde + NAD(+) + H2O = maleylacetate + NADH + 2 H(+) (RHEA:22420)
- (E)-coniferaldehyde + NAD(+) + H2O = (E)-ferulate + NADH + 2 H(+) (RHEA:23968)
- (2E,6E)-farnesal + NAD(+) + H2O = (2E,6E)-farnesoate + NADH + 2 H(+) (RHEA:24216)
- acetaldehyde + NAD(+) + H2O = acetate + NADH + 2 H(+) (RHEA:25294)
- sulfoacetaldehyde + NAD(+) + H2O = sulfoacetate + NADH + 2 H(+) (RHEA:25637)
- L-glutamate 5-semialdehyde + NAD(+) + H2O = L-glutamate + NADH + 2 H(+) (RHEA:30235)
- 3-aminopropanal + NAD(+) + H2O = beta-alanine + NADH + 2 H(+) (RHEA:30695)
- indole-3-acetaldehyde + NAD(+) + H2O = (indol-3-yl)acetate + NADH + 2 H(+) (RHEA:30867)
- prop-2-ynal + NAD(+) + H2O = propynoate + NADH + 2 H(+) (RHEA:30879)
- (S)-2-methyl-3-oxopropanoate + NAD(+) + H2O = methylmalonate + NADH + 2 H(+) (RHEA:31043)
- imidazole-4-acetaldehyde + NAD(+) + H2O = imidazole-4-acetate + NADH + 2 H(+) (RHEA:31059)
- (5-hydroxyindol-3-yl)acetaldehyde + NAD(+) + H2O = (5-hydroxyindol-3-yl)acetate + NADH + 2 H(+) (RHEA:31215)
- 4-acetamidobutanal + NAD(+) + H2O = 4-acetamidobutanoate + NADH + 2 H(+) (RHEA:31231)
- L-4-hydroxyglutamate semialdehyde + NAD(+) + H2O = (4S)-4-hydroxy-L-glutamate + NADH + 2 H(+) (RHEA:31243)
- but-3-ynal + NAD(+) + H2O = 3-butynoate + NADH + 2 H(+) (RHEA:31259)
- perillyl aldehyde + NAD(+) + H2O = perillate + NADH + 2 H(+) (RHEA:31299)
- 4'-apo-beta-carotenal + NAD(+) + H2O = neurosporaxanthin + NADH + 2 H(+) (RHEA:31515)
- L-histidinal + NAD(+) + H2O = L-histidine + NADH + 2 H(+) (RHEA:33803)
- (2Z,4E)-2-hydroxy-6-oxohexa-2,4-dienoate + NAD(+) + H2O = (2Z,4E)-2-hydroxyhexa-2,4-dienedioate + NADH + 2 H(+) (RHEA:34219)
- (2E)-geranial + NAD(+) + H2O = geranate + NADH + 2 H(+) (RHEA:34351)
- an omega-oxo fatty acid + NAD(+) + H2O = a dicarboxylate + NADH + 2 H(+) (RHEA:39039)
- 4-(gamma-L-glutamylamino)butanal + NAD(+) + H2O = 4-(gamma-L-glutamylamino)butanoate + NADH + 2 H(+) (RHEA:42340)
- 4,4'-diaponeurosporenal + NAD(+) + H2O = 4,4'-diaponeurosporenoate + NADH + 2 H(+) (RHEA:42384)
- D-glyceraldehyde 3-phosphate + NAD(+) + H2O = (2R)-3-phosphoglycerate + NADH + 2 H(+) (RHEA:42760)
- L-aspartate 4-semialdehyde + NAD(+) + H2O = L-aspartate + NADH + 2 H(+) (RHEA:45764)
- 2,5-dioxopentanoate + NAD(+) + H2O = 2-oxoglutarate + NADH + 2 H(+) (RHEA:47152)
- (2S)-3-sulfolactaldehyde + NAD(+) + H2O = (2S)-3-sulfolactate + NADH + 2 H(+) (RHEA:47932)
- a fatty aldehyde + NAD(+) + H2O = a fatty acid + NADH + 2 H(+) (RHEA:49832)
- 3-hydroxypropanal + NAD(+) + H2O = 3-hydroxypropanoate + NADH + 2 H(+) (RHEA:59432)
- (11R)-dihydroartemisinic aldehyde + NAD(+) + H2O = (11R)-dihydroartemisinate + NADH + 2 H(+) (RHEA:60688)
- (1R,3R)-chrysanthemal + NAD(+) + H2O = (1R,3R)-chrysanthemate + NADH + 2 H(+) (RHEA:60708)
- 5-aminopentanal + NAD(+) + H2O = 5-aminopentanoate + NADH + 2 H(+) (RHEA:61632)
- 3-deoxyglucosone + NAD(+) + H2O = 2-dehydro-3-deoxy-D-gluconate + NADH + 2 H(+) (RHEA:67244)
- malonaldehyde + NAD(+) + H2O = 3-oxopropanoate + NADH + 2 H(+) (RHEA:67252)
- propanal + NAD(+) + H2O = propanoate + NADH + 2 H(+) (RHEA:67256)
- 3,4-dihydroxyphenylacetaldehyde + NAD(+) + H2O = 3,4-dihydroxyphenylacetate + NADH + 2 H(+) (RHEA:69080)
- acrolein + NAD(+) + H2O = acrylate + NADH + 2 H(+) (RHEA:69084)
- butanal + NAD(+) + H2O = butanoate + NADH + 2 H(+) (RHEA:69088)
- N-(4-aminobutyl)-3-aminopropanal + NAD(+) + H2O = N-(2-carboxyethyl)putrescine + NADH + 2 H(+) (RHEA:69164)
- spermine monoaldehyde + NAD(+) + H2O = N-(2-carboxyethyl)spermidine + NADH + 2 H(+) (RHEA:69168)
- all-trans-13,14-dihydroretinal + NAD(+) + H2O = all-trans-13,14-dihydroretinoate + NADH + 2 H(+) (RHEA:75119)
- 3-methylbutanal + NAD(+) + H2O = 3-methylbutanoate + NADH + 2 H(+) (RHEA:76655)
- furfural + NAD(+) + H2O = 2-furoate + NADH + 2 H(+) (RHEA:76667)
- aminoacetaldehyde + NAD(+) + H2O = glycine + NADH + 2 H(+) (RHEA:81191)
- (3R)-3-hydroxy-4-oxobutanoate + NAD(+) + H2O = (R)-malate + NADH + 2 H(+) (RHEA:81419)
- (2E)-but-2-enal + NAD(+) + H2O = (2E)-2-butenoate + NADH + 2 H(+) (RHEA:87183)
- (E)-cinnamaldehyde + NAD(+) + H2O = (E)-cinnamate + NADH + 2 H(+) (RHEA:88115)
- 3-phenylpropanal + NAD(+) + H2O = 3-phenylpropanoate + NADH + 2 H(+) (RHEA:88119)

Enzymes curated in Swiss-Prot (152 proteins, 81 organisms):
- Antirrhinum majus (Garden snapdragon): BALDH (C7A2A0; physiological direction left-to-right; experimental; PMID:19292760)
- Arabidopsis thaliana (Mouse-ear cress): ALDH22A1 (Q0WSF1); ALDH2C4 (Q56YU0); ALDH3H1 (Q70DU8; experimental; PMID:21166653); ALDH3F1 (Q70E96); ALDH2B7 (Q8S528); ALDH3I1 (Q8W033; experimental; PMID:21166653); ALDH2B4 (Q9SU63); ALDH7B4 (Q9SYG7)
- Aromatoleum aromaticum (strain DSM 19018 / LMG 30748 / EbN1) (Azoarcus sp. (strain EbN1)): aorB (Q5P143; experimental; PMID:30766522, PMID:37267359)
- Bos taurus (Bovine): ALDH2 (P20000; physiological direction left-to-right; curator inference; PMID:1449496); ALDH3A1 (P30907; physiological direction left-to-right; by similarity); ALDH1A1 (P48644; physiological direction left-to-right; experimental; PMID:7786847); ALDH1B1 (P52476; physiological direction left-to-right; by similarity); ALDH3B1 (Q1JPA0; physiological direction left-to-right; by similarity); ALDH7A1 (Q2KJC9; physiological direction left-to-right; by similarity); ALDH9A1 (Q2KJH9; by similarity)
- Clostridium acetobutylicum (strain ATCC 824 / DSM 792 / JCM 1419 / IAM 19013 / LMG 5710 / NBRC 13948 / NRRL B-527 / VKM B-1787 / 2291 / W): adhE (P33744; experimental; PMID:8300540)
- Cupriavidus necator (strain ATCC 17699 / DSM 428 / KCTC 22496 / NCIMB 10442 / H16 / Stanier 337) (Ralstonia eutropha): acoD (P46368); adh (Q0KDL6; experimental; PMID:2144274, PMID:6378632)
- Homo sapiens (Human): ALDH1A1 (P00352; physiological direction left-to-right; experimental; PMID:12941160, PMID:15623782, PMID:17175089, PMID:19296407, PMID:22339434, PMID:23444097, PMID:36966166); ALDH2 (P05091; physiological direction left-to-right; experimental; PMID:10631996, PMID:16440063, PMID:16956664, PMID:19506075, PMID:39075523); ALDH1B1 (P30837; physiological direction left-to-right; experimental; PMID:20616185, PMID:25413692, PMID:35788181); ALDH3A1 (P30838; physiological direction left-to-right; experimental; PMID:1737758, PMID:22021038, PMID:22339434, PMID:36966166); ALDH3B1 (P43353; physiological direction left-to-right; experimental; PMID:17382292, PMID:23721920); ALDH3B2 (P48448; physiological direction left-to-right; by similarity); ALDH9A1 (P49189; experimental; PMID:10702312, PMID:1799975, PMID:30914451, PMID:8645224); ALDH7A1 (P49419; physiological direction left-to-right; experimental; PMID:40233740, PMID:20207735); ALDH3A2 (P51648; experimental; PMID:18035827, PMID:18182499, PMID:22633490, PMID:25047030, PMID:9133646, PMID:9662422)
- Macaca fascicularis (Crab-eating macaque) (Cynomolgus monkey): ALDH3A2 (Q60HH8; by similarity); ALDH1A1 (Q8HYE4; physiological direction left-to-right; experimental; PMID:12576512)
- Mus musculus (Mouse): Aldh3b2 (E9Q3E1; physiological direction left-to-right; experimental; PMID:25286108); Aldh3b3 (J3QMK6; experimental; PMID:25286108); Aldh1a7 (O35945); Aldh1a1 (P24549; physiological direction left-to-right; experimental; PMID:12851412); Aldh2 (P47738; physiological direction left-to-right; experimental; PMID:8058062); Aldh3a1 (P47739; physiological direction left-to-right; experimental; PMID:25286108); Aldh3a2 (P47740; experimental; PMID:25286108); Aldh3b1 (Q80VQ0; physiological direction left-to-right; experimental; PMID:25286108); Aldh1b1 (Q9CZS1; physiological direction left-to-right; by similarity); Aldh7a1 (Q9DBF1; physiological direction left-to-right; by similarity); Aldh9a1 (Q9JLJ2; by similarity)
- Oryctolagus cuniculus (Rabbit): ALDH1A1 (Q8MI17; physiological direction left-to-right; experimental; PMID:12941160)
- Ovis aries (Sheep): ALDH1A1 (P51977; physiological direction left-to-right; experimental; PMID:26373694)
- Paenarthrobacter nicotinovorans (Arthrobacter nicotinovorans): aldh (Q8GAK7; experimental; PMID:23063486)
- Rattus norvegicus (Rat): Aldh3a1 (P11883; physiological direction left-to-right; experimental; PMID:2831537); Aldh2 (P11884; physiological direction left-to-right; curator inference; PMID:1898068); Aldh1a7 (P13601; physiological direction left-to-right; experimental; PMID:10998257); Aldh3a2 (P30839; by similarity); Aldh1a1 (P51647; physiological direction left-to-right; experimental; PMID:7832787); Aldh3b1 (Q5XI42; physiological direction left-to-right; by similarity); Aldh7a1 (Q64057; physiological direction left-to-right; by similarity); Aldh1b1 (Q66HF8; physiological direction left-to-right; by similarity); Aldh9a1 (Q9JLJ3; experimental; PMID:10702312, PMID:1799975)
- Saccharomyces cerevisiae (strain ATCC 204508 / S288c) (Baker's yeast): ALD4 (P46367; physiological direction left-to-right; experimental; PMID:9473035); ALD2 (P47771; experimental; PMID:10407263, PMID:12586697); ALD3 (P54114; experimental; PMID:10407263, PMID:12586697); HFD1 (Q04458; experimental; PMID:22633490)
- Tanacetum cinerariifolium (Dalmatian daisy) (Chrysanthemum cinerariifolium): ALDH1 (A0A2I7G3B0; physiological direction left-to-right; experimental; PMID:29122986)
- Agaricus bisporus (White button mushroom): aldA (O74187)
- Alternaria alternata (Alternaria rot fungus) (Torula alternata): ALTA10 (P42041)
- Ascochyta fabae (Leaf and pod spot disease fungus) (Didymella fabae): orf1 (A0A5C1REZ4; by sequence model)
- Aspergillus nidulans (strain FGSC A4 / ATCC 38163 / CBS 112.46 / NRRL 194 / M139) (Emericella nidulans): aldA (P08157)
- Aspergillus niger: aldA (P41751)
- Bacillus subtilis (strain 168): dhaS (O34660; by sequence model); ywdH (P39616; by sequence model); aldX (P46329; by sequence model); aldY (P94358; by sequence model)
- Brassica napus (Rape): BTG-26 (Q41247)
- Caenorhabditis elegans: alh-9 (P46562)
- Canis lupus familiaris (Dog) (Canis familiaris): ALDH3A1 (A3RF36; physiological direction left-to-right; by similarity)
- Cladosporium herbarum (Davidiella tassiana): CLAH10 (P40108)
- Craterostigma plantagineum (Blue gem) (Torenia plantagineum): ALDH (Q8VXQ2)
- Cupriavidus necator (Alcaligenes eutrophus) (Ralstonia eutropha): adh (P14940; by similarity)
- Danio rerio (Zebrafish) (Brachydanio rerio): aldh7a1 (A0A8M1PLI9; physiological direction left-to-right; by similarity); aldh9a1a (Q7ZVB2; by similarity); aldh9a1b (Q802W2; by similarity)
- Deinococcus radiodurans (strain ATCC 13939 / DSM 20539 / JCM 16871 / CCUG 27074 / LMG 4051 / NBRC 15346 / NCIMB 9279 / VKM B-1422 / R1): aldA (Q9RYG9)
- Dictyostelium discoideum (Social amoeba): DDB_G0276821 (P83401); comG (Q54DG1)
- Ectopseudomonas oleovorans (Pseudomonas oleovorans): alkH (P12693)
- Elephantulus edwardii (Cape long-eared elephant shrew): ALDH1 (Q28399)
- Enchytraeus buchholzi (Grindal worm): ALDH (Q27640)
- Entamoeba histolytica (strain ATCC 30459 / HM-1:IMSS / ABRM): ALDH1 (P30840; by similarity)
- Equus caballus (Horse): ALDH2 (P12762; physiological direction left-to-right; by similarity); ALDH1A1 (P15437; physiological direction left-to-right; by similarity)
- Fusarium sp: LUC3 (A0A6J4B898; by similarity)
- Gadus morhua subsp. callarias (Baltic cod) (Gadus callarias): aldh9A1 (P56533; by similarity)
- Gallus gallus (Chicken): ALDH1A1 (P27463; physiological direction left-to-right; by similarity)
- Geobacillus stearothermophilus (Bacillus stearothermophilus): aldHT (P42329); (P45959)
- Gibberella fujikuroi (strain CBS 195.34 / IMI 58289 / NRRL A-6831) (Bakanae and foot rot disease fungus) (Fusarium fujikuroi): FUS7 (S0ENH1; by similarity)
- Gibberella moniliformis (strain M3125 / FGSC 7600) (Maize ear and stalk rot fungus) (Fusarium verticillioides): FUS7 (W7MWX4; by similarity)
- Leishmania tarentolae (Sauroleishmania tarentolae): ALDH2 (Q25417; physiological direction left-to-right; by similarity)
- Linum usitatissimum (Flax) (Linum humile): FIS1 (Q40255)
- Macroscelides proboscideus (Short-eared elephant shrew): ALDH1 (Q29490); (Q29491)
- Malus domestica (Apple) (Pyrus malus): (Q9ZPB7)
- Mesocricetus auratus (Golden hamster): ALDH2 (P81178; physiological direction left-to-right; curator inference; PMID:8605194); ALDH1A1 (P86886; physiological direction left-to-right; by similarity)
- Monascus purpureus (Red mold) (Monascus anka): mpl4 (Q1ERI2; by sequence model)
- Monascus ruber (Mold): citD (A0A162J448; by sequence model)
- Moraxella sp. (strain TAE123): (P81786; curator inference)
- Mycobacterium bovis (strain ATCC BAA-935 / AF2122/97): BQ2027_MB0467 (P63938)
- Mycobacterium tuberculosis (strain ATCC 25618 / H37Rv): Rv0458 (P9WNY1)
- Mycobacterium tuberculosis (strain CDC 1551 / Oshkosh): MT0474 (P9WNY0)
- Oryzias latipes (Japanese rice fish) (Japanese killifish): aldh9A1 (Q19A30; by similarity)
- Pisum sativum (Garden pea) (Lathyrus oleraceus): (P25795)
- Polyandrocarpa misakiensis (Tunicate): ALDH9 (Q94688)
- Pongo abelii (Sumatran orangutan) (Pongo pygmaeus abelii): ALDH1B1 (Q5R6B5; physiological direction left-to-right; by similarity); ALDH9A1 (Q5R8A4; by similarity); ALDH2 (Q5RF00; physiological direction left-to-right; by similarity); ALDH3A2 (Q5RF60; by similarity)
- Pseudomonas sp: terPE (P33008)
- Rhodococcus erythropolis (Arthrobacter picolinophilus): thcA (P46369)
- Rhodospirillum rubrum (strain ATCC 11170 / ATH 1.1.1 / DSM 467 / LMG 4362 / NCIMB 8255 / S1): Rru_A0931 (Q9ZA11)
- Saccharomyces cerevisiae (Baker's yeast): ALD1 (P22281); ALD2 (P32872)
- Saccharomyces cerevisiae (strain YJM789) (Baker's yeast): ALD5 (A6ZR27)
- Staphylococcus aureus (strain COL): SACOL2114 (Q5HE78; curator inference); aldA (Q5HJK3)
- Staphylococcus aureus (strain MRSA252): SAR2210 (Q6GEV3; curator inference); aldA (Q6GKD8)
- Staphylococcus aureus (strain MSSA476): SAS2025 (Q6G7I8; curator inference); aldA (Q6GCV9)
- Staphylococcus aureus (strain MW2): aldA (Q7A1Y7); MW2046 (Q8NVG4; curator inference)
- Staphylococcus aureus (strain Mu50 / ATCC 700699): SAV2122 (Q99SD6; curator inference); aldA (Q99X54)
- Staphylococcus aureus (strain N315): SA1924 (Q7A4D8; curator inference); aldA (Q7A825)
- Staphylococcus aureus (strain NCTC 8325 / PS 47): SAOUHSC_02363 (Q2FWD6; curator inference); aldA (Q2G1J0)
- Staphylococcus aureus (strain USA300): SAUSA300_2076 (Q2FF06; curator inference); aldA (Q2FK94)
- Staphylococcus aureus (strain bovine RF122 / ET3-1): SAB2006c (Q2YUN1; curator inference); aldA (Q2YV11)
- Staphylococcus epidermidis (strain ATCC 12228 / FDA PCI 1200): aldA (Q8CN24); SE_1720 (Q8CNI5)
- Staphylococcus epidermidis (strain ATCC 35984 / DSM 28319 / BCRC 17069 / CCUG 31568 / BM 3577 / RP62A): aldA (Q5HLA3); SERP1729 (Q5HMA0)
- Staphylococcus haemolyticus (strain JCSC1435): SH0913 (Q4L803); aldA (Q4L919)
- Staphylococcus saprophyticus subsp. saprophyticus (strain ATCC 15305 / DSM 20229 / NCIMB 8711 / NCTC 7292 / S-41): SSP0762 (Q49Z69)
- Streptococcus pneumoniae serotype 2 (strain D39 / NCTC 7466): adhE (A0A0H2ZM56; by similarity)
- Streptococcus pneumoniae serotype 4 (strain ATCC BAA-334 / TIGR4): adhE (A0A0H2URT2; by similarity)
- Streptomyces coelicolor (strain ATCC BAA-471 / A3(2) / M145): SCO1174 (Q9RJZ6)
- Sus scrofa (Pig): ALDH9A1 (Q29228; by similarity); ALDH2 (Q2XQV4; physiological direction left-to-right; by similarity)
- Talaromyces stipitatus (strain ATCC 10500 / CBS 375.48 / QM 6759 / NRRL 1006) (Penicillium stipitatum): tropH (B8M9K4; by sequence model)
- Vibrio cholerae serotype O1 (strain ATCC 39315 / El Tor Inaba N16961): aldA (P0C6D7)
- Vibrio cholerae serotype O1 (strain ATCC 39541 / Classical Ogawa 395 / O395): aldA (A5F3A7)

Literature: PMID:23063486, PMID:9473035, PMID:25286108, PMID:2831537

Enzyme classification: EC 1.2.1.3, aldehyde dehydrogenase (NAD(+)); EC 1.2.1.5, aldehyde dehydrogenase [NAD(P)(+)]
Gene Ontology function: GO:0004029 aldehyde dehydrogenase (NAD+) activity
Cross-references: MetaCyc ALDEHYDE-DEHYDROGENASE-NADORNOP%252b-RXN; MetaCyc ALDHDEHYDROG-RXN; KEGG R00538
Rhea entry RHEA:16185.
